isomaltosyltransferase
Rhea reaction RHEA:70187

Enzyme classification: EC 2.4.1.387, isomaltosyltransferase
Equation: alpha-isomaltosyl-(1->3)-alpha-isomaltosyl-(1->4)-D-maltotriose = cyclobis-(1->3)-alpha-D-isomaltosyl + D-maltotriose
Left side:
- alpha-isomaltosyl-(1->3)-alpha-isomaltosyl-(1->4)-D-maltotriose [α-D-Glcp-(1→6)-α-D-Glcp-(1→3)-α-D-Glcp-(1→6)-α-D-Glcp-(1→4)-α-D-Glcp-(1→4)-α-D-Glcp-(1→4)-D-Glcp]: CHEBI:187867; formula C42H72O36, charge 0; SMILES OC[C@H]1O[C@H](OC[C@H]2O[C@H](O[C@@H]3[C@@H](O)[C@@H](OC[C@H]4O[C@H](O[C@H]5[C@H](O)[C@@H](O)[C@@H](O[C@H]6[C@H](O)[C@@H](O)[C@@H](O[C@H]7[C@H](O)[C@@H](O)C(O)O[C@@H]7CO)O[C@@H]6CO)O[C@@H]5CO)[C@H](O)[C@@H](O)[C@@H]4O)O[C@H](CO)[C@H]3O)[C@H](O)[C@@H](O)[C@@H]2O)[C@H](O)[C@@H](O)[C@@H]1O
Right side:
- cyclobis-(1->3)-alpha-D-isomaltosyl [cyclobis-(1→6)-α-nigerosyl]: CHEBI:136822; formula C24H40O20, charge 0; SMILES OC[C@H]1O[C@@H]2OC[C@H]3O[C@H](O[C@@H]4[C@@H](O)[C@@H](OC[C@H]5O[C@H](O[C@H]([C@H]2O)[C@@H]1O)[C@H](O)[C@@H](O)[C@@H]5O)O[C@H](CO)[C@H]4O)[C@H](O)[C@@H](O)[C@@H]3O
- D-maltotriose [α-D-Glcp-(1→4)-α-D-Glcp-(1→4)-D-Glcp]: CHEBI:140999; formula C18H32O16, charge 0; SMILES OC[C@H]1O[C@H](O[C@H]2[C@H](O)[C@@H](O)[C@@H](O[C@H]3[C@H](O)[C@@H](O)C(O)O[C@@H]3CO)O[C@@H]2CO)[C@H](O)[C@@H](O)[C@@H]1O
Reaction SMILES (left to right): OC[C@H]1O[C@H](OC[C@H]2O[C@H](O[C@@H]3[C@@H](O)[C@@H](OC[C@H]4O[C@H](O[C@H]5[C@H](O)[C@@H](O)[C@@H](O[C@H]6[C@H](O)[C@@H](O)[C@@H](O[C@H]7[C@H](O)[C@@H](O)C(O)O[C@@H]7CO)O[C@@H]6CO)O[C@@H]5CO)[C@H](O)[C@@H](O)[C@@H]4O)O[C@H](CO)[C@H]3O)[C@H](O)[C@@H](O)[C@@H]2O)[C@H](O)[C@@H](O)[C@@H]1O>>OC[C@H]1O[C@@H]2OC[C@H]3O[C@H](O[C@@H]4[C@@H](O)[C@@H](OC[C@H]5O[C@H](O[C@H]([C@H]2O)[C@@H]1O)[C@H](O)[C@@H](O)[C@@H]5O)O[C@H](CO)[C@H]4O)[C@H](O)[C@@H](O)[C@@H]3O.OC[C@H]1O[C@H](O[C@H]2[C@H](O)[C@@H](O)[C@@H](O[C@H]3[C@H](O)[C@@H](O)C(O)O[C@@H]3CO)O[C@@H]2CO)[C@H](O)[C@@H](O)[C@@H]1O
Status: approved, chemically balanced.
Cross-references: MetaCyc RXN-22636; KEGG R12984

Enzymes curated in Swiss-Prot (1 proteins, 1 organisms):
- Sporosarcina globispora (Bacillus globisporus): ctsY, Isomaltosyltransferase (Q8RQV0; physiological direction left-to-right; experimental; PMID:12400677)

Literature: PMID:14553982, PMID:12400677
